Left side:
- L-phenylalanyl-L-phenylalanine [Phe-Phe zwitterion] (outside): CHEBI:191205; formula C18H20N2O3, charge 0; SMILES [NH3+][C@@H](Cc1ccccc1)C(=O)N[C@@H](Cc1ccccc1)C(=O)[O-]
- H(+) [hydron] (outside): CHEBI:15378; formula H, charge 1; SMILES [H+]
Right side:
- L-phenylalanyl-L-phenylalanine [Phe-Phe zwitterion] (inside): CHEBI:191205; formula C18H20N2O3, charge 0; SMILES [NH3+][C@@H](Cc1ccccc1)C(=O)N[C@@H](Cc1ccccc1)C(=O)[O-]
- H(+) [hydron] (inside): CHEBI:15378; formula H, charge 1; SMILES [H+]
Reaction SMILES (left to right): [NH3+][C@@H](CC1=CC=CC=C1)C(=O)N[C@@H](CC1=CC=CC=C1)C(=O)[O-].[H+]>>[NH3+][C@@H](CC1=CC=CC=C1)C(=O)N[C@@H](CC1=CC=CC=C1)C(=O)[O-].[H+]
Status: approved, transport across a membrane, chemically balanced.

Enzymes curated in Swiss-Prot (5 proteins, 5 organisms):
- Oryctolagus cuniculus (Rabbit): SLC15A1, Solute carrier family 15 member 1 (P36836; physiological direction left-to-right; experimental; PMID:8139693)
- Canis lupus familiaris (Dog) (Canis familiaris): SLC15A1, Solute carrier family 15 member 1 (Q8WMX5; physiological direction left-to-right; by similarity)
- Homo sapiens (Human): SLC15A1, Solute carrier family 15 member 1 (P46059; physiological direction left-to-right; by similarity)
- Mus musculus (Mouse): Slc15a1, Solute carrier family 15 member 1 (Q9JIP7; physiological direction left-to-right; by similarity)
- Rattus norvegicus (Rat): Slc15a1, Solute carrier family 15 member 1 (P51574; physiological direction left-to-right; by similarity)

Literature: PMID:8139693

These participants make up RHEA:71707: L-phenylalanyl-L-phenylalanine(out) + H(+)(out) = L-phenylalanyl-L-phenylalanine(in) + H(+)(in)
Specific form of: a dipeptide(out) + H(+)(out) = a dipeptide(in) + H(+)(in) (RHEA:64392)
